Triacylated phosphatidyl-myo-inositol monomannoside
KEGG glycan G13107
Also called: Ac1PIM1; (Man)1 (acyl)1 (Ino-P)1

Properties:
* Composition: (Man)1 (acyl)1 (Ino-P)1

Pathways:
* Lipoarabinomannan (LAM) biosynthesis (map00571)
* Metabolic pathways (map01100)

Comment:
* Same as: C21609

References:
* Morita YS et al. Biosynthesis of mycobacterial phosphatidylinositol mannosides. Biochem J 378:589-97 (2004) PMID:14627436
